Canonical NFKB signalling pathway
The zinc finger domain of IKKγ (NEMO) protein in health and disease. Amde Selassie Shifera. J Cell Mol Med. 2010 Oct;14(10):2404-2414. PMC3823158, Fig 1

The canonical NF-κB signalling pathway. This is a schematic representation of the signalling pathways that lead to the activation of NF-κB following stimulation by two of the major NF-κB-inducing stimuli, namely the triggering of the TCR and treatment with TNFα. MHC-II, major histocompatibility complex II; Ag, antigen; CD, cluster of differentiation; ZAP-70, zeta-associated protein of 70 kD; PKC, protein kinase C; CARMA1, CARD-MAGUK protein 1; MALT1, mucosa-associated lymphoid tissue lymphoma translocation gene 1; Bcl10, B-cell CLL/lymphoma 10; TNFR1, TNF receptor-1; RIP1, receptor interacting protein 1; TRADD, TNF receptor- associated death domain protein; TRAF2, TNF receptor-associated factor-2; TAK1, TGF-beta activated-kinase 1; MEKK3, MAPK-ERK kinase kinase-3; p-IκBα, phosphorylated IκBα; Ub, ubiquitin chain.

Automatic matches of the figure's words to Homo sapiens gene names (unchecked): TRADD, TRAF2, MALT1, BCL10
